CIA2 (SGD:S000001164)
GO-CAM causal activity model. Organism: Saccharomyces cerevisiae S288C.

Annotated activities:
- CIA2 acts in iron-sulfur cluster assembly [mutant phenotype: PMID 22678362]
- CIA2 has no recorded molecular function [no data found: GO_REF:0000015]
Other statements:
- CIA2 (located in cytoplasm) [high throughput direct assay: PMID 14690591]
- CIA2 (located in nucleus) [high throughput direct assay: PMID 14690591]
- CIA2 (part of cytosolic [4Fe-4S] assembly targeting complex) [direct assay: PMID 22678362]